# superpathway of thiamin diphosphate biosynthesis II (PWY-6895)

Organism: Pseudomonas aeruginosa PAO1
Source: PAMDB

## Proteins
Hydroxymethylpyrimidine/phosphomethylpyrimidine kinase (thiD, PA3975); Thiamine-monophosphate kinase (thiL, PA4051); Thiamine-phosphate pyrophosphorylase (thiE, PA3976); Thiazole synthase (thiG, PA0381); 1-deoxy-D-xylulose-5-phosphate synthase (dxs, PA4044); Cysteine desulfurase (iscS, PA3814)

## Metabolites
L-cysteine; L-alanine; AMP; D-glyceraldehyde+3-phosphate; pyruvate; 1-deoxy-D-xylulose+5-phosphate; H2O; oxygen; glycine; 2-iminoacetate; hydrogen+peroxide; 2-%5b(2R,5Z)-(2-carboxy-4-methylthiazol-5(2H)-ylidene%5dethyl+phosphate; 2-(2-carboxy-4-methylthiazol-5-yl)ethyl+phosphate; CO2; diphosphate; thiamin+phosphate; thiamin+diphosphate; S-adenosyl-L-methionine; 5-amino-1-(5-phospho-beta-D-ribosyl)imidazole; 5%27-deoxyadenosine; L-methionine; formate; carbon+monoxide; H+; ATP; 4-amino-2-methyl-5-phosphomethylpyrimidine; 4-amino-2-methyl-5-diphosphomethylpyrimidine; ADP